Reaction: ATP + 3'-F-TMP <-> ADP + 3'-F-TDP (SABIO-RK)

Mycobacterium tuberculosis: dTMP kinase (EC 2.7.4.9), tmk (P9WKE1). Source: Thymidylate kinase of Mycobacterium tuberculosis: a chimera sharing properties common to eukaryotic and bacterial enzymes (PMID 11369858).
  ATP + 3'-F-TMP => 3'-F-TDP + ADP; recombinant; pH 7.4, 30 °C; Km(3'-F-TMP) 3e-05 M, concentration(3'-F-TMP) 5e-05 to 0.0036 M, concentration(ATP) 0.0005 M, Vmax 1.833e-06 mol s^-1 g^-1